Reaction: NADH + 2 Cob(II)yrinate diamide = H(+) + 2 Cob(I)yrinate diamide + NAD(+)
Mass and charge balanced.
Compounds:
- NADH (MNXM10; chebi:57945), C21H27N7O14P2, charge -2, SMILES NC(=O)C1=CN([C@@H]2O[C@H](COP(=O)([O-])OP(=O)([O-])OC[C@H]3O[C@@H](N4C=NC5=C4N=CN=C5N)[C@H](O)[C@@H]3O)[C@@H](O)[C@H]2O)C=CC1
- Cob(II)yrinate diamide (MNXM741311; seedM:cpd03914), C45H55CoN6O12, charge -5, SMILES CC1=C2N3C(=C(CCC(=O)[O-])[C@]2(C)CC(N)=O)C=C2[N+]4=C(C(C)=C5N6[C@H]([C@H](CC(=O)[O-])[C@@]5(C)CCC(=O)[O-])[C@]5(C)[N+](=C1[C@@H](CCC(=O)[O-])[C@]5(C)CC(N)=O)[Co-2]364)[C@@H](CCC(=O)[O-])C2(C)C
- H(+) (MNXM1; mnx:PROTON), H, charge 1, SMILES [H+]
- Cob(I)yrinate diamide (MNXM741369; seedM:cpd03915), C45H55CoN6O12, charge -6, SMILES CC1=C2N3C(=C(CCC(=O)[O-])[C@]2(C)CC(N)=O)C=C2[N+]4=C(C(C)=C5N6[C@H]([C@H](CC(=O)[O-])[C@@]5(C)CCC(=O)[O-])[C@]5(C)[N+](=C1[C@@H](CCC(=O)[O-])[C@]5(C)CC(N)=O)[Co-3]364)[C@@H](CCC(=O)[O-])C2(C)C
- NAD(+) (MNXM8; chebi:57540), C21H26N7O14P2, charge -1, SMILES NC(=O)C1=CC=C[N+]([C@@H]2O[C@H](COP(=O)([O-])OP(=O)([O-])OC[C@H]3O[C@@H](N4C=NC5=C4N=CN=C5N)[C@H](O)[C@@H]3O)[C@@H](O)[C@H]2O)=C1

The same reaction in each source database:
- ModelSEED: NADH + 2 Cob(II)yrinate diamide = NAD + H+ + 2 Cob(I)yrinate diamide

Names: cob(II)yrinic acid a,c-diamide reductase; CYRDAR

Source identifiers: ModelSEED rxn10482
MetaNetX MNXR136360
